Organism: Homo sapiens

Regulation collected from pathway and interaction resources:
1. SRPK1 (SRSF protein kinase 1) activates [this gene product] [SIGNOR; PMID 21157379]

Intercellular roles and location: intracellular, plasma membrane transmembrane, secreted, transmembrane, transmembrane predicted

Target: ARSF
Identifier: P54793
Protein name: Arylsulfatase F